Caption: Model for inhibition of HCO3− absorption by lumen LPS in the MTAL. Lumen LPS decreases HCO3− absorption by inhibiting basolateral Na+/H+ exchanger NHE1 through activation of a PI3K-Akt-mTOR (mTORC1) signaling pathway. Inhibition of basolateral NHE1 results secondarily in inhibition of apical NHE3, thereby decreasing HCO3− absorption (, , , ). The LPS-induced PI3K-Akt activation is mediated through TLR4 and the adaptor molecule MyD88. Arrows do not necessarily imply direct relationships; regulatory steps may involve additional signaling components. See text for details.
Paper: Lumen LPS inhibits HCO3− absorption in the medullary thick ascending limb through TLR4-PI3K-Akt-mTOR-dependent inhibition of basolateral Na+/H+ exchange. Bruns A. Watts, et al. Am J Physiol Renal Physiol. 2013 Aug 15;305(4):F451-F462. PMC3891256, Fig. 10
Pathway figure: Inhibition of HCO3− absorption by lumen LPS in the MTAL
